The tocopherol biosynthetic pathway in A
Genetic basis for natural variation in seed vitamin E levels in Arabidopsis thaliana. Laura U. Gilliland, et al. Proc Natl Acad Sci U S A. 2006 Dec 5;103(49):18834-18841. PMC1693748, F1

The tocopherol biosynthetic pathway in A. thaliana. Enzymes are in black boxes. Bold arrows show the biosynthetic route leading to the most abundant tocopherol in seed, γ-tocopherol. HPP, hydroxyphenylpyruvate; GGDP, geranylgeranyl-diphosphate; Phytyl-P, phytyl-monophosphate; PDP, phytyl-diphosphate; HGA, homogentisic acid; MPBQ, 2-methyl-6-phytyl-1,4-benzoquinol; DMPBQ, 2,3-dimethyl-6-phytyl-1,4-benzoquinol; HPPD, hydroxyphenylpyruvate dioxygenase; GGDR, geranylgeranyl-diphosphate reductase; VTE1, tocopherol cyclase; VTE2, homogentisic acid phytyltransferase; VTE3, 2-methyl-6-phytyl-1,4-benzoquinol methyltransferase; VTE4, γ-tocopherol methyltransferase; VTE5, phytol kinase.

Automatic matches of the figure's words to Homo sapiens gene names (unchecked): PDP1
